MNXR172791: reaction in the MetaNetX namespace

Reaction: AKR4C8 (MNXM1100159) + NAD(+) (MNXM8) = Enzyme-ligand complex (MNXM162296)
Not balanced or not checked.
Compounds:
- AKR4C8 (MNXM1100159; sabiorkM:31017)
- NAD(+) (MNXM8; chebi:57540), C21H26N7O14P2, charge -1, SMILES NC(=O)C1=CC=C[N+]([C@@H]2O[C@H](COP(=O)([O-])OP(=O)([O-])OC[C@H]3O[C@@H](N4C=NC5=C4N=CN=C5N)[C@H](O)[C@@H]3O)[C@@H](O)[C@H]2O)=C1
- Enzyme-ligand complex (MNXM162296; sabiorkM:29030)
EC numbers: 1.1.1

The same reaction in each source database:
- SABIO-RK 15001: NAD+ + AKR4C8 = Enzyme-ligand complex
